One subsystem of iIS312_Trypomastigote, a genome-scale metabolic model of Trypanosoma cruzi Dm28c: 12 reactions.

1. Orn-L transport
   L Ornithine C5H13N2O2 [peroxisome/glyoxysome] <=> L Ornithine C5H13N2O2 [cytosol]

2. Arginine transport
   L-Arginine [cytosol] <=> L-Arginine [peroxisome/glyoxysome]

3. Glycerol phopshate free diffusion
   Glycerol 3-phosphate [peroxisome/glyoxysome] <=> Glycerol 3-phosphate [cytosol]
   Rhea 34969, 34967; MetaNetX MNXR100308

4. Gthrd transport
   Reduced glutathione [cytosol] <=> Reduced glutathione [peroxisome/glyoxysome]

5. Oxaloacetate transport, glycosomal
   Oxaloacetate [peroxisome/glyoxysome] <=> Oxaloacetate [cytosol]

6. L-asparagine transport glycosome
   L-Asparagine [cytosol] <=> L-Asparagine [peroxisome/glyoxysome]

7. Gthox transport
   Oxidized glutathione [cytosol] <=> Oxidized glutathione [peroxisome/glyoxysome]

8. L-ribulose transport glycosomal
   L-Ribulose [cytosol] <=> L-Ribulose [peroxisome/glyoxysome]

9. L-ribulose 5-phosphate transport glycosomal
   L-Ribulose 5-phosphate [cytosol] <=> L-Ribulose 5-phosphate [peroxisome/glyoxysome]

10. Hydroxymethylglutaryl-CoA reversible peroxisomal transport
   Hydroxymethylglutaryl CoA [cytosol] <=> Hydroxymethylglutaryl CoA [peroxisome/glyoxysome]
   MetaNetX MNXR100661

11. UDPglucose glycosome transport
   UDPglucose [cytosol] <=> UDPglucose [peroxisome/glyoxysome]

12. UDPgalactose glycosome transport
   UDPgalactose [cytosol] <=> UDPgalactose [peroxisome/glyoxysome]

Subsystem: *Transport, Peroxisomal